Pathway figure: One of the most downregulated canonical pathways in medulloblastoma – glutaminergic signaling pathway
Paper: Genetic markers and canonical pathways associated with medulloblastoma: a systematic review and meta-analysis. Kevin Le, et al. Transl Pediatr. 2025 Oct 27;14(10). PMC12597204, F2
Automatic matches of the figure's words to Homo sapiens gene names (unchecked): EIF4E, NR3C1, TRPM1, BAD, SRC, GAD1

Caption: One of the most downregulated canonical pathways in medulloblastoma – glutaminergic signaling pathway. Z-score =−6.293. The glutaminergic signaling pathway includes the top downregulated gene, SLC1A6
